Organism: Bos taurus
Type: enzyme
General function: Energy production and conversion
Specific function: Core subunit of the mitochondrial membrane respiratory chain NADH dehydrogenase (Complex I) that is believed to belong to the minimal assembly required for catalysis. Complex I functions in the transfer of electrons from NADH to the respiratory chain. The immediate electron acceptor for the enzyme is believed to be ubiquinone.

Associated metabolites:
NAD; Ubiquinol; QH2; NADH; Ubiquinone; Ubiquinol-6

Protein: NADH-ubiquinone oxidoreductase chain 2 (gene ND2, UniProt B1NZU0, BMDBP00267)